Pathway: ppGpp biosynthesis
Organism: Enterobacter sp. (strain 638)

Class: Purine metabolism

Sub-pathway: ppGpp from GTP
Step 2 of 2: Guanosine-5'-triphosphate,3'-diphosphate pyrophosphatase, gene gppA (Ent638_4006), UniProt A4WG31, EC 3.6.1.40
  guanosine 3'-diphosphate 5'-triphosphate + H2O = guanosine 3',5'-bis(diphosphate) + phosphate + H(+) [RHEA:13073]
  Function: Catalyzes the conversion of pppGpp to ppGpp. Guanosine pentaphosphate (pppGpp) is a cytoplasmic signaling molecule which together with ppGpp controls the 'stringent response', an adaptive process that allows bacteria to respond to amino acid starvation, resulting in the coordinated regulation of numerous cellular activities.
  Evidence for the pathway: by sequence model
